FAM83B: pathway-derived functional interactions
Reactome functional interaction network. Organism: Homo sapiens.

- FAM83B acts on [activation] AREG, BTC, EGF, EPGN, EREG, HBEGF, TGFA.
- FAM83B is acted on by [expression control] STAT3.
- FAM83B is functionally linked, without direction, to [same complex, same reaction, shared input] EGFR.